Pathway figure: miRNA and ceRNA hierarchies in cross-regulations
Paper: Competing Endogenous RNA Regulations in Neurodegenerative Disorders: Current Challenges and Emerging Insights. Yifei Cai, et al. Front Mol Neurosci. 2018;11:370. PMC6182084, F2
Possible Homo sapiens genes, matched automatically to the figure's text: SCPEP1

Caption: miRNA and ceRNA hierarchies in cross-regulations. (A) miRNA target-site efficacy, from strong to weak, follows this order: 8mer > > 7mer-m8 > 7mer-A1 > > 6mer > no site. In this cartoon, the seed region flanking the sequence position 2–7 is shown in black. In a 6mer site, a 6-nt sequence match exists between the seed region of the miRNA and the target mRNA. Similarly, a 7mer-A1 site contains a 7-nt seed match with an A at position 1 on the target, whereas a 7mer-m8 site contains a paired N at position 8. An 8mer site contains an 8-nt seed match with both an A at position 1 and a paired N at position 8. (B–F) miRNA/ceRNA abundance and MRE types. ceRNA cross-regulation reaches optimal effectiveness when miRNA and ceRNA targets are present in almost equimolar amounts (B); ceRNA regulation is negligible when the abundance of the miRNA is substantially greater than that of the ceRNA targets (C), and vice versa (D); ceRNA regulatory power is increased when a ceRNA targets ≥ 2 miRNAs whose downstream ceRNA targets are involved in producing the same effect in a pathway (E); ceRNA regulation is strongly affected when an miRNA sponge or a circRNA contains multiple seed-sequence matching sites for an miRNA (F). (G) Competition for RISC components. Ago abundance is one of the rate-limiting factors in ceRNA regulation, and miRNAs and siRNAs compete for RISC and RISC components such as Ago and Dicer. (H,I) Advanced ceRNA hierarchy strategies. Certain miRNAs directly control the biogenesis of other miRNAs and ncRNAs (H); for example, nuclear miR-709 targets pri-miR-15a/16-1, and the ATXN7-miR-124 loop controls pri-miR-124 transcription. miRNAs can also selectively control degradation (H); for instance, ciRS-7 can bind to as many as 74 miR-7s without degradation being triggered, whereas miR-671 targets ciRS-7 for degradation. ncRNAs can compete with miRNAs by masking the miRNA seed regions on a ceRNA target, as well as by stabilizing the ceRNA target (I).
